PURB (purine rich element binding protein B)
Homo sapiens, CollecTRI2

Regulator class: DNA-binding transcription factor
Content: signed links from curated resources and from text mining of abstracts (ExTRI2); counts in brackets are statements of an increase or a decrease

Activated targets (6):
- E2F1 (E2F transcription factor 1): ExTRI2; PMID 24379680
- G0S2 (G0/G1 switch 2): ExTRI2; PMID 37244968
- CDKN1A (cyclin dependent kinase inhibitor 1A): ExTRI2; PMID 24379680
- TP53 (tumor protein p53): ExTRI2; PMID 24379680
- BECN1 (beclin 1): ExTRI2 (2 up, 0 down); PMID 36716953
- ADCY6 (adenylate cyclase 6): ExTRI2 (3 up, 0 down); PMID 31918924

Repressed targets (10):
- ACTA2 (actin alpha 2, smooth muscle): ExTRI2 (0 up, 14 down); PMID 27064749, 30387171, 23724822, 33743134, 37556352
- APOA4 (apolipoprotein A4): ExTRI2; PMID 32302712
- GNRH1 (gonadotropin releasing hormone 1): ExTRI2, GEREDB (0 up, 2 down); PMID 19996387
- HLA-C (major histocompatibility complex, class I, C): ExTRI2; PMID 31980816
- HOXA1 (homeobox A1): ExTRI2; PMID 23723417
- IGHMBP2 (immunoglobulin mu DNA binding protein 2): ExTRI2; PMID 15282343
- MCAT (malonyl-CoA-acyl carrier protein transacylase): ExTRI2; PMID 10318844, 11751932
- MYH14 (myosin heavy chain 14): ExTRI2; PMID 20728429
- MYH6 (myosin heavy chain 6): ExTRI2, SIGNOR, GEREDB (0 up, 5 down); PMID 12933792
- TTN (titin): ExTRI2 (0 up, 2 down); PMID 37373006

Targets with no sign in the literature, given a positive sign by the database's default rules (6):
- ALDOB (aldolase, fructose-bisphosphate B): ExTRI2; PMID 16376299
- FOS (Fos proto-oncogene, AP-1 transcription factor subunit): ExTRI2; PMID 17612644
- KDR (kinase insert domain receptor): ExTRI2; PMID 36318802
- LGALS3 (galectin 3): ExTRI2; PMID 16309856
- TAAR5 (trace amine associated receptor 5): ExTRI2; PMID 12933792
- TNS1 (tensin 1): ExTRI2; PMID 33860086, 33353933
